Kinetic measurements of one enzymatic reaction
Rattus norvegicus: omega-amidase (EC 3.5.1.3). Source: Rat liver omega-amidase. Purification and properties (PMID 5114531).
  forward direction; tissue liver; concentration(Methylamine) 0.06 M, specific enz. activity 4.35e-05 mol s^-1 g^-1, concentration(Enzyme) 0.0348 mg/ml, concentration(Succinamate) 0.02 M

Reaction: Methylamine + Succinamate <-> NH3 + N-Methyl-succinamate (SABIO-RK)